ER stress-mediated damage and functional impairment in gut epithelial cells
Endoplasmic reticulum stress and exosomes secretion in the pathogenesis of inflammatory bowel disease: a concise summary of research findings. Ashiq Shibili P, et al. Front Pharmacol. 2025 Nov 26;16(NA). PMC12689314, F2

ER stress-mediated damage and functional impairment in gut epithelial cells. ER stress activates NF-κB and JNK/CHOP pathways, inducing proinflammatory cytokines (TNF-α, IL-6, IL-1β) and apoptosis. Concurrently, ROS generation via NADPH oxidase isoforms and ER oxidoreductin-1α disrupts tight junctions, increases epithelial permeability, and impairs intestinal barrier integrity

Candidate Homo sapiens genes, from OCR of the figure and alias matching: TNF, IL6, IL1A, IL1B, MAPK8, MAPK9, MAPK10, DDIT3, RASA1, RGS6
